benidipine
Rattus norvegicus, Comparative Toxicogenomics Database, MeSH C061004

Interactions in context:
- benidipine inhibits the reaction [Isoproterenol results in increased activity of CASP3 protein] (PMID 25269373)
- benidipine inhibits the reaction [Isoproterenol results in decreased activity of CAT protein] (PMID 25269373)
- benidipine inhibits the reaction [Isoproterenol results in increased expression of and results in increased secretion of [CKM protein binds to CKB protein]] (PMID 25269373)
- benidipine inhibits the reaction [Isoproterenol results in increased expression of and results in increased secretion of CRP protein] (PMID 25269373)
- benidipine inhibits the reaction [Isoproterenol results in decreased activity of GPX1 protein] (PMID 25269373)
- benidipine inhibits the reaction [Isoproterenol results in decreased activity of GSR protein] (PMID 25269373)
- benidipine inhibits the reaction [Isoproterenol results in decreased activity of GSTA1 protein] (PMID 25269373)
- benidipine inhibits the reaction [Isoproterenol results in increased expression of and results in increased secretion of LDHA protein] (PMID 25269373)
- benidipine inhibits the reaction [Isoproterenol results in decreased activity of SOD1 protein] (PMID 25269373)

Effects on cell and tissue processes:
- benidipine inhibits the reaction [Isoproterenol results in decreased antioxidant activity], in Heart (PMID 25269373)
- benidipine inhibits the reaction [[Isoproterenol results in increased glutathione catabolic process] which results in decreased abundance of Glutathione], in Heart (PMID 25269373)
- benidipine inhibits the reaction [[Isoproterenol results in increased membrane lipid catabolic process] which results in increased abundance of Malondialdehyde], in Heart (PMID 25269373)
- benidipine inhibits the reaction [Isoproterenol results in decreased mitochondrial membrane organization], in Heart (PMID 25269373)
- benidipine inhibits the reaction [Isoproterenol results in increased positive regulation of mitochondrial membrane permeability involved in apoptotic process], in Heart (PMID 25269373)
- benidipine inhibits the reaction [Isoproterenol results in increased positive regulation of reactive oxygen species biosynthetic process], in Heart (PMID 25269373)
- benidipine results in decreased regulation of blood pressure, in Blood Vessels (PMID 10480159)
